MNXR164285: reaction in the MetaNetX namespace

Reaction: an [RBR-type E3 ubiquitin transferase]-L-cysteine (MNXM1089815) + an [E2 ubiquitin-conjugating enzyme]-S-ubiquitinyl-L-cysteine (MNXM147042) = an [RBR-type E3 ubiquitin transferase]-S-ubiquitinyl-L-cysteine (MNXM1089823) + an [E2 ubiquitin-conjugating enzyme]-L-cysteine (MNXM147038)
Mass and charge balanced.

The same reaction in each source database:
- MetaCyc RXN-19353: an [E2 ubiquitin-conjugating enzyme]-S-ubiquitinyl-L-cysteine + an [RBR-type E3 ubiquitin transferase]-L-cysteine => an [E2 ubiquitin-conjugating enzyme]-L-cysteine + an [RBR-type E3 ubiquitin transferase]-S-ubiquitinyl-L-cysteine
